ACLY: innate immunity interactions
Curated in InnateDB. Organism: Homo sapiens.

ELANE interacts with ACLY (physical association). two hybrid, PMID 19506020
ISG15 physically interacts with ACLY (physical interaction). coimmunoprecipitation, epithelial cell, cervical cancer cell line, PMID 16009940